MNXR187348: reaction in the MetaNetX namespace

Reaction: indolin-3-one + Flavin + H2O = Reduced flavin + indole + O2
Not balanced or not checked.

The same reaction in each source database:
- ModelSEED rxn47243: O2 + indol + Reduced flavin = H2O + H+ + Indoxyl + Flavin
